# (GlcNAc)2 (Man)8 (PP-Dol)1
KEGG glycan G12003

Properties:
- Mass: 1703.5 (PP-Dol)
- Composition: (GlcNAc)2 (Man)8 (PP-Dol)1

Cross-references:
- CCSD
- GlyTouCan: G40702WU
- JCGGDB: JCGG-STR015286
